A glycan

## Properties
Composition: (Xyl)1 (*)2

The glycan described above: Xylan
KEGG glycan G10512
Also called: 1,4-beta-D-Xylan; (1,4-beta-D-Xylan)n; (1,4-beta-D-Xylan)n+1; (Xyl)1 (*)2

## Comment
Same as: C02352

## Cross-references
GlyTouCan: G75244KS

## References
Pell G et al. Importance of hydrophobic and polar residues in ligand binding in the family 15 carbohydrate-binding module from Cellvibrio japonicus Xyn10C. Biochemistry 42:9316-23 (2003) PMID:12899618
